A tailoring enzyme of natural product biosynthesis.

Organism: Aspergillus stellatus
Cluster: anditomin (MIBiG BGC0002612)
Cofactors: Ascorbic acid, a-Ketoglutaric acid, Fe
Nonheme iron-dependent dioxygenase

Reaction 1: dehydrogenation. Dehydrogenation of meroterpenoid precursor before cyclization in the anditomin biosynthetic pathway.
  CC1=C2O[C@@]3(C)CCC4C(C)(C)C(=O)CC[C@]4(C)C3C[C@]2(C)C2=C(C(=O)OC2)C1=O => CC1=C2O[C@@]3(C)CCC4C(C)(C)C(=O)C=C[C@]4(C)C3C[C@]2(C)C2=C(C(=O)OC2)C1=O (Conversion of preandiloid B yielding the enone preandiloid C.) [intermediate]
  reaction SMARTS: [#8]=[#6]1-[#6]2-[#6](=[#8])-[#6](-[#6])=[#6]3-[#8]-[#6@@]4(-[#6](-[#6]-[#6@]-3(/[#6])-[#6]=2-[#6]-[#8]-1)-[#6@]1(/[#6])-[#6](-[#6@@](-[#6](-[#6]-[#6]-1)=[#8])(\[#6])/[#6])-[#6]-[#6]-4)\[#6]>>[#8]=[#6]1-[#6]2-[#6](=[#8])-[#6](-[#6])=[#6]3-[#8]-[#6@@]4(-[#6](-[#6]-[#6@]-3(/[#6])-[#6]=2-[#6]-[#8]-1)-[#6@]1(/[#6])-[#6](-[#6@@](-[#6](-[#6]=[#6]-1)=[#8])(\[#6])/[#6])-[#6]-[#6]-4)\[#6]
  EC 1.14.11
  evidence: Heterologous expression, In vitro assay; doi:10.1021/ja508127q
Reaction 2: cyclization. Structural rearrangement generating a bicyclo[2.2.2]octane core in the anditomin biosynthetic pathway.
  CC1=C2O[C@@]3(C)CCC4C(C)(C)C(=O)C=C[C@]4(C)C3C[C@]2(C)C2=C(C(=O)OC2)C1=O => CC1(C)C(=O)C=C[C@@]2(C)C1CC[C@@]13C[C@@]4(C)C(=O)[C@H]5C(=O)OC[C@]51[C@@](C)(CC23)C4=O (Conversion of preandiloid C to andiconin.) [intermediate]
  reaction SMARTS: [#8]=[#6]1-[#6]2-[#6](=[#8])-[#6](-[#6])=[#6]3-[#8]-[#6@@]4(-[#6](-[#6]-[#6@]-3(/[#6])-[#6]=2-[#6]-[#8]-1)-[#6@]1(/[#6])-[#6](-[#6@@](-[#6](-[#6]=[#6]-1)=[#8])(\[#6])/[#6])-[#6]-[#6]-4)\[#6]>>[#6@@]123/[#6]/[#6@@]4(-[#6])-[#6](=[#8])-[#6@@]5\[#6](=[#8])-[#8]-[#6]\[#6@@]-1-5-[#6@](\[#6])(-[#6]-4=[#8])-[#6]-[#6]-2-[#6@]1(/[#6])-[#6](-[#6@@](-[#6](-[#6]=[#6]-1)=[#8])(\[#6])/[#6])-[#6]-[#6]-3
  evidence: Heterologous expression, In vitro assay; doi:10.1021/ja508127q

References: doi:10.1021/ja508127q

The enzyme is AndA, Dioxygenase (MITE MITE0000356; uniprot A0A097ZPD5, genpept BAP81855.1).